KARS1 (Homo sapiens): relations recorded in HumanCyc
The pairs below are inferred automatically from reactions and complexes. Any citations are for those, not for the pair itself.

KARS1 catalyses a step that precedes the step catalysed by AK1; AK2 [PMID 5484814, 6182143, 8052601, 8078941, 8188258, 8449960 and 5 more]; AK3 [PMID 218813, 9278442]; AK4; AK5 [PMID 10215863]; AK7; AK8; AMPD1 [PMID 1429593, 8052601, 8078941, 8188258, 8449960, 9278442 and 5 more]; AMPD2 [PMID 1429593, 7646062, 8052601, 8078941, 8188258, 8449960 and 7 more]; AMPD3 [PMID 1429593, 8052601, 8078941, 8188258, 8449960, 9278442 and 5 more]; NT5C1A [PMID 8967393, 11133996]; NT5C1B [PMID 8052601, 8078941, 8188258, 8449960, 9278442, 11690631 and 5 more]; NT5C2; NT5C3A; NT5E.